Rec8 (MGI:MGI:1929645)
GO-CAM causal activity model. Organism: Mus musculus.

Annotated activities:
- Rec8 acts causally upstream of or within fertilization [PMID 22711701]
- Rec8 acts causally upstream of or within male meiosis I (occurs in spermatocyte) [PMID 17696610]
- Rec8 acts causally upstream of or within oocyte maturation (occurs in ovary; results in maturation of oocyte) [PMID 17696610]
- Rec8 acts causally upstream of or within homologous chromosome pairing at meiosis (occurs in spermatocyte) [PMID 17696610]
- Rec8 acts causally upstream of or within double-strand break repair via homologous recombination (occurs in spermatocyte) [PMID 22711701]
- Rec8 acts causally upstream of or within synaptonemal complex assembly (occurs in spermatocyte) [PMID 22711701]
- Rec8 acts causally upstream of or within meiotic cell cycle [PMID 12759374]
- Rec8 acts causally upstream of or within synaptonemal complex assembly [PMID 24589552]
- Rec8 acts causally upstream of or within seminiferous tubule development [PMID 22711701]
- Rec8 acts causally upstream of or within spermatid development (occurs in spermatocyte) [PMID 17696610]
- Rec8 has protein binding; input Smc1b [PMID 12759374]
- Rec8 has protein binding; input Sycp3 [PMID 12759374]
- Rec8 has protein binding; input Smc3 [PMID 12759374]
Other statements:
- Rec8 (located in condensed chromosome (part of primary oocyte)) [PMID 21795393]
- Rec8 (located in condensed chromosome, centromeric region (part of oocyte)) [PMID 18084284]
- Rec8 (located in condensed chromosome, centromeric region (part of spermatocyte)) [PMID 21743440]
- Rec8 (located in condensed nuclear chromosome (part of oocyte)) [PMID 18084284]
- Rec8 (located in condensed nuclear chromosome (part of spermatocyte)) [PMID 24797475]
- Rec8 (located in kinetochore (part of spermatocyte)) [PMID 18765791]
- Rec8 (located in lateral element (part of oocyte)) [PMID 32328639]
- Rec8 (located in lateral element (part of primary oocyte; part of germ cell of ovary)) [PMID 15870106]
- Rec8 (located in male germ cell nucleus (part of spermatocyte)) [PMID 17696610]
- Rec8 (located in nucleus) [PMID 12759374]
- Rec8 (located in synaptonemal complex) [PMID 12759374]
- Rec8 (part of meiotic cohesin complex (part of oocyte)) [PMID 22164254]
- Rec8 (part of meiotic cohesin complex (part of spermatocyte)) [PMID 17696610]
- Rec8 (part of meiotic cohesin complex (part of spermatocyte)) [PMID 21743440]
- Rec8 (part of meiotic cohesin complex) [PMID 22854038]